Organism: Mus musculus
Source: miRTarBase
Content: experimentally tested microRNA to target interactions; genes are those of the organism named

Weak evidence from HITS-CLIP聽, PMID 24038734 (1):
Rab1a

microRNA: hsa-miR-548ah-5p
